Lipopolysaccharides (part 9 of 46)
Homo sapiens, Comparative Toxicogenomics Database, MeSH D008070

- Phloretin inhibits the reaction [Lipopolysaccharides results in increased expression of CSF3 protein] (PMID 24707119)
- Resveratrol inhibits the reaction [Lipopolysaccharides results in increased expression of CSF3 protein] (PMID 24707119)
- [S-(1,2-dichlorovinyl)cysteine co-treated with Lipopolysaccharides] results in increased expression of CSF3 mRNA (PMID 35811015)
- S-(1,2-dichlorovinyl)cysteine inhibits the reaction [Lipopolysaccharides results in increased expression of CSF3 mRNA] (PMID 35811015)
- Silymarin inhibits the reaction [Lipopolysaccharides results in increased expression of CSF3 protein] (PMID 24707119)
- [S-(1,2-dichlorovinyl)cysteine affects the susceptibility to Lipopolysaccharides] which results in increased expression of CSGALNACT1 mRNA (PMID 35811015)
- [S-(1,2-dichlorovinyl)cysteine co-treated with Lipopolysaccharides] results in increased expression of CSN1S1 mRNA (PMID 35811015)
- [NAT10 protein affects the susceptibility to Lipopolysaccharides] which affects the expression of CSNK1G2 mRNA (PMID 35877022)
- [S-(1,2-dichlorovinyl)cysteine affects the susceptibility to Lipopolysaccharides] which results in increased expression of CSPG4 mRNA (PMID 35811015)
- [S-(1,2-dichlorovinyl)cysteine co-treated with Lipopolysaccharides] results in decreased expression of CSPG4 mRNA (PMID 35811015)
- [S-(1,2-dichlorovinyl)cysteine affects the susceptibility to Lipopolysaccharides] which results in increased expression of CSRP2 mRNA (PMID 35811015)
- [S-(1,2-dichlorovinyl)cysteine affects the susceptibility to Lipopolysaccharides] which results in increased expression of CSRP3 mRNA (PMID 35811015)
- [S-(1,2-dichlorovinyl)cysteine co-treated with Lipopolysaccharides] results in increased expression of CSRP3 mRNA (PMID 35811015)
- [NAT10 protein affects the susceptibility to Lipopolysaccharides] which affects the expression of CST1 mRNA (PMID 35877022)
- [S-(1,2-dichlorovinyl)cysteine co-treated with Lipopolysaccharides] results in increased expression of CT75 mRNA (PMID 35811015)
- [S-(1,2-dichlorovinyl)cysteine co-treated with Lipopolysaccharides] results in decreased expression of CTDSPL mRNA (PMID 35811015)
- TLR4 mRNA promotes the reaction [Lipopolysaccharides results in decreased expression of CTH protein] (PMID 29128401)
- [S-(1,2-dichlorovinyl)cysteine affects the susceptibility to Lipopolysaccharides] which results in increased expression of CTHRC1 mRNA (PMID 35811015)
- [NAT10 protein affects the susceptibility to Lipopolysaccharides] which affects the expression of CTNNA1 mRNA (PMID 35877022)
- HOXA-AS2 inhibits the reaction [Lipopolysaccharides results in increased expression of CTNNB1 protein] (PMID 32048402)
- kaempferol inhibits the reaction [Lipopolysaccharides results in decreased expression of CTNNB1 protein] (PMID 36243145)
- MIR106B mRNA inhibits the reaction [HOXA-AS2 inhibits the reaction [Lipopolysaccharides results in increased expression of CTNNB1 protein]] (PMID 32048402)
- CTNND1 protein affects the reaction [Lipopolysaccharides affects the localization of RELA protein] (PMID 20172018)
- CTNND1 protein inhibits the reaction [Lipopolysaccharides results in increased expression of CXCL8 mRNA] (PMID 20172018)
- CTNND1 protein inhibits the reaction [Lipopolysaccharides results in increased expression of CXCL8 protein] (PMID 20172018)
- [S-(1,2-dichlorovinyl)cysteine affects the susceptibility to Lipopolysaccharides] which results in increased expression of CTPS1 mRNA (PMID 35811015)
- [S-(1,2-dichlorovinyl)cysteine affects the susceptibility to Lipopolysaccharides] which results in increased expression of CTPS2 mRNA (PMID 35811015)
- [S-(1,2-dichlorovinyl)cysteine affects the susceptibility to Lipopolysaccharides] which results in increased expression of CTSE mRNA (PMID 35811015)
- [S-(1,2-dichlorovinyl)cysteine co-treated with Lipopolysaccharides] results in increased expression of CTSE mRNA (PMID 35811015)
- [NAT10 protein affects the susceptibility to Lipopolysaccharides] which affects the expression of CTXN1 mRNA (PMID 35877022)
- [S-(1,2-dichlorovinyl)cysteine affects the susceptibility to Lipopolysaccharides] which results in increased expression of CUBNP2 mRNA (PMID 35811015)
- [S-(1,2-dichlorovinyl)cysteine co-treated with Lipopolysaccharides] results in decreased expression of CUBNP2 mRNA (PMID 35811015)
- [S-(1,2-dichlorovinyl)cysteine affects the susceptibility to Lipopolysaccharides] which results in increased expression of CUX2 mRNA (PMID 35811015)
- 2'-hydroxyflavanone inhibits the reaction [Lipopolysaccharides results in increased secretion of CX3CL1 protein] (PMID 32800949)
- S-(1,2-dichlorovinyl)cysteine inhibits the reaction [Lipopolysaccharides results in increased expression of CX3CL1 mRNA] (PMID 35811015)
- [S-(1,2-dichlorovinyl)cysteine affects the susceptibility to Lipopolysaccharides] which results in increased expression of CX3CR1 mRNA (PMID 35811015)
- [S-(1,2-dichlorovinyl)cysteine co-treated with Lipopolysaccharides] results in decreased expression of CX3CR1 mRNA (PMID 35811015)
- [S-(1,2-dichlorovinyl)cysteine affects the susceptibility to Lipopolysaccharides] which results in increased expression of CXADR mRNA (PMID 35811015)
- [S-(1,2-dichlorovinyl)cysteine co-treated with Lipopolysaccharides] results in decreased expression of CXADR mRNA (PMID 35811015)
- Amino Acids, Peptides, and Proteins inhibits the reaction [Lipopolysaccharides results in increased expression of CXCL1 mRNA] (PMID 22003094)
- doramapimod inhibits the reaction [Lipopolysaccharides results in increased expression of CXCL1 protein] (PMID 14997032)
- [Lipopolysaccharides co-treated with IFNG protein] results in increased expression of CXCL1 protein (PMID 21572044)
- [Lipopolysaccharides co-treated with Tetradecanoylphorbol Acetate] results in increased expression of CXCL1 mRNA (PMID 9122163)
- [NAT10 protein affects the susceptibility to Lipopolysaccharides] which affects the expression of CXCL1 mRNA (PMID 35877022)
- [S-(1,2-dichlorovinyl)cysteine affects the susceptibility to Lipopolysaccharides] which results in increased expression of CXCL1 mRNA (PMID 35811015)
- [S-(1,2-dichlorovinyl)cysteine co-treated with Lipopolysaccharides] results in increased expression of CXCL1 mRNA (PMID 35811015)
- Cadmium inhibits the reaction [Lipopolysaccharides results in increased expression of CXCL10 mRNA] (PMID 27496894)
- Cannabidiol inhibits the reaction [Lipopolysaccharides results in increased expression of CXCL10 mRNA] (PMID 32244040)
- Cannabidiol inhibits the reaction [Lipopolysaccharides results in increased expression of CXCL10 protein] (PMID 32244040)
- Cannabidiol inhibits the reaction [Lipopolysaccharides results in increased secretion of CXCL10 protein] (PMID 34740670)
- coagulin-L inhibits the reaction [Lipopolysaccharides results in increased expression of CXCL10 protein] (PMID 27568862)
- Dexamethasone inhibits the reaction [Lipopolysaccharides results in increased expression of CXCL10 protein] (PMID 27568862)
- Dinoprostone inhibits the reaction [Indomethacin inhibits the reaction [Roflumilast inhibits the reaction [Lipopolysaccharides results in increased secretion of CXCL10 protein]]] (PMID 21913898)
- Dinoprostone inhibits the reaction [Lipopolysaccharides results in increased secretion of CXCL10 protein] (PMID 21913898)
- Dinoprostone promotes the reaction [Roflumilast inhibits the reaction [Lipopolysaccharides results in increased secretion of CXCL10 protein]] (PMID 21913898)
- Dinoprostone promotes the reaction [roflumilast N-oxide inhibits the reaction [Lipopolysaccharides results in increased secretion of CXCL10 protein]] (PMID 21913898)
- [Dronabinol co-treated with Cannabidiol] inhibits the reaction [Lipopolysaccharides results in increased expression of CXCL10 mRNA] (PMID 32244040)
- [Dronabinol co-treated with Cannabidiol] inhibits the reaction [Lipopolysaccharides results in increased expression of CXCL10 protein] (PMID 32244040)
- Dronabinol inhibits the reaction [Lipopolysaccharides results in increased expression of CXCL10 mRNA] (PMID 32244040)
- Dronabinol inhibits the reaction [Lipopolysaccharides results in increased expression of CXCL10 protein] (PMID 32244040)
- Ibuprofen inhibits the reaction [Lipopolysaccharides results in increased expression of CXCL10 protein] (PMID 19020770)
- Indomethacin inhibits the reaction [Roflumilast inhibits the reaction [Lipopolysaccharides results in increased secretion of CXCL10 protein]] (PMID 21913898)
- [Pam(3)CSK(4) peptide co-treated with Antigens, Bacterial co-treated with Poly I-C co-treated with Lipopolysaccharides co-treated with FSL-1 lipoprotein, synthetic co-treated with Imiquimod co-treated with Polyribonucleotides co-treated with ProMune] results in increased expression of CXCL10 protein (PMID 28655636)
- Particulate Matter inhibits the reaction [[Pam(3)CSK(4) peptide co-treated with Antigens, Bacterial co-treated with Poly I-C co-treated with Lipopolysaccharides co-treated with FSL-1 lipoprotein, synthetic co-treated with Imiquimod co-treated with Polyribonucleotides co-treated with ProMune] results in increased expression of CXCL10 protein] (PMID 28655636)
- phenethyl isothiocyanate inhibits the reaction [Lipopolysaccharides results in increased expression of CXCL10 mRNA] (PMID 23724058)
- Roflumilast inhibits the reaction [Lipopolysaccharides results in increased secretion of CXCL10 protein] (PMID 21913898)
- roflumilast N-oxide inhibits the reaction [Lipopolysaccharides results in increased secretion of CXCL10 protein] (PMID 21913898)
- [S-(1,2-dichlorovinyl)cysteine co-treated with Lipopolysaccharides] results in increased expression of CXCL10 mRNA (PMID 35811015)
- S-(1,2-dichlorovinyl)cysteine inhibits the reaction [Lipopolysaccharides results in increased expression of CXCL10 mRNA] (PMID 35811015)
- [usnic acid co-treated with Lipopolysaccharides] results in decreased expression of CXCL10 mRNA (PMID 22777745)
- Vehicle Emissions inhibits the reaction [[Pam(3)CSK(4) peptide co-treated with Antigens, Bacterial co-treated with Poly I-C co-treated with Lipopolysaccharides co-treated with FSL-1 lipoprotein, synthetic co-treated with Imiquimod co-treated with Polyribonucleotides co-treated with ProMune] results in increased expression of CXCL10 protein] (PMID 28655636)
- Cadmium inhibits the reaction [Lipopolysaccharides results in increased expression of CXCL11 mRNA] (PMID 27496894)
- [S-(1,2-dichlorovinyl)cysteine co-treated with Lipopolysaccharides] results in increased expression of CXCL11 mRNA (PMID 35811015)
- S-(1,2-dichlorovinyl)cysteine inhibits the reaction [Lipopolysaccharides results in increased expression of CXCL11 mRNA] (PMID 35811015)
- [S-(1,2-dichlorovinyl)cysteine affects the susceptibility to Lipopolysaccharides] which results in increased expression of CXCL12 mRNA (PMID 35811015)
- [S-(1,2-dichlorovinyl)cysteine co-treated with Lipopolysaccharides] results in increased expression of CXCL12 mRNA (PMID 35811015)
- [S-(1,2-dichlorovinyl)cysteine affects the susceptibility to Lipopolysaccharides] which results in increased expression of CXCL13 mRNA (PMID 35811015)
- [S-(1,2-dichlorovinyl)cysteine affects the susceptibility to Lipopolysaccharides] which results in increased expression of CXCL2 mRNA (PMID 35811015)
- [S-(1,2-dichlorovinyl)cysteine co-treated with Lipopolysaccharides] results in increased expression of CXCL2 mRNA (PMID 35811015)
- HNRNPD protein inhibits the reaction [Lipopolysaccharides results in increased expression of CXCL3 mRNA] (PMID 21135123)
- [NAT10 protein affects the susceptibility to Lipopolysaccharides] which affects the expression of CXCL3 mRNA (PMID 35877022)
- [S-(1,2-dichlorovinyl)cysteine affects the susceptibility to Lipopolysaccharides] which results in increased expression of CXCL3 mRNA (PMID 35811015)
- [S-(1,2-dichlorovinyl)cysteine co-treated with Lipopolysaccharides] results in increased expression of CXCL3 mRNA (PMID 35811015)
- [NAT10 protein affects the susceptibility to Lipopolysaccharides] which affects the expression of CXCL5 mRNA (PMID 35877022)
- [S-(1,2-dichlorovinyl)cysteine affects the susceptibility to Lipopolysaccharides] which results in increased expression of CXCL6 mRNA (PMID 35811015)
- [S-(1,2-dichlorovinyl)cysteine co-treated with Lipopolysaccharides] results in increased expression of CXCL6 mRNA (PMID 35811015)
- 10-methyl-3-(6-methylpyridin-3-yl)-9,10,11,12-tetrahydro-8H-(1,4)diazepino(5',6'-4,5)thieno(3,2-f)quinolin-8-one inhibits the reaction [Lipopolysaccharides results in increased expression of CXCL8 protein] (PMID 28629242)
- 1,25-dihydroxyvitamin D inhibits the reaction [Lipopolysaccharides results in increased secretion of CXCL8 protein] (PMID 16367934)
- 15-deoxy-delta(12,14)-prostaglandin J2 promotes the reaction [Lipopolysaccharides results in increased expression of CXCL8 protein] (PMID 20174873)
- 2-(2-amino-3-methoxyphenyl)-4H-1-benzopyran-4-one inhibits the reaction [Lipopolysaccharides results in increased expression of CXCL8 mRNA] (PMID 11527995, 26862037)
- 2-(2-amino-3-methoxyphenyl)-4H-1-benzopyran-4-one inhibits the reaction [Lipopolysaccharides results in increased expression of CXCL8 protein] (PMID 20307528, 26862037)
- 2-methyl-5-HT promotes the reaction [Lipopolysaccharides results in increased secretion of CXCL8 protein] (PMID 15802305)
- 3,3',4,5'-tetrahydroxystilbene inhibits the reaction [[Lipopolysaccharides co-treated with IFNG protein] results in increased expression of CXCL8 mRNA] (PMID 15779068)
- 3,3',4,5'-tetrahydroxystilbene inhibits the reaction [[Lipopolysaccharides co-treated with IFNG protein] results in increased expression of CXCL8 protein] (PMID 15779068)
- 3-(4-methylphenylsulfonyl)-2-propenenitrile inhibits the reaction [Lipopolysaccharides results in increased expression of CXCL8 mRNA] (PMID 26862037)
- 3-(4-methylphenylsulfonyl)-2-propenenitrile inhibits the reaction [Lipopolysaccharides results in increased expression of CXCL8 protein] (PMID 26862037)
- 3,5-bis(2-fluorobenzylidene)piperidin-4-one inhibits the reaction [Lipopolysaccharides results in increased secretion of CXCL8 protein] (PMID 24028651)
- 3-amino-1,4-dimethyl-5H-pyrido(4,3-b)indole inhibits the reaction [Lipopolysaccharides results in increased expression of CXCL8 mRNA] (PMID 18281166)
- 3-amino-1,4-dimethyl-5H-pyrido(4,3-b)indole inhibits the reaction [Lipopolysaccharides results in increased expression of CXCL8 protein] (PMID 18281166)
- 7-Ala-angiotensin (1-7) inhibits the reaction [diminazene aceturate inhibits the reaction [Lipopolysaccharides results in increased expression of CXCL8 mRNA]] (PMID 26862037)
- 7-Ala-angiotensin (1-7) inhibits the reaction [diminazene aceturate inhibits the reaction [Lipopolysaccharides results in increased expression of CXCL8 protein]] (PMID 26862037)
- 8-Hydroxy-2-(di-n-propylamino)tetralin promotes the reaction [Lipopolysaccharides results in increased secretion of CXCL8 protein] (PMID 15802305)
- [Acetaminophen co-treated with Lipopolysaccharides] results in increased expression of CXCL8 mRNA (PMID 31059760)
- acetovanillone inhibits the reaction [Lipopolysaccharides results in increased expression of CXCL8 mRNA] (PMID 20920494)
- acetovanillone inhibits the reaction [Lipopolysaccharides results in increased expression of CXCL8 protein] (PMID 20920494)
- Albuterol inhibits the reaction [Lipopolysaccharides results in increased expression of CXCL8 protein] (PMID 12818968)
- Amino Acids, Peptides, and Proteins inhibits the reaction [Lipopolysaccharides promotes the reaction [RELA protein binds to CXCL8 promoter]] (PMID 22003094)
- Amino Acids, Peptides, and Proteins inhibits the reaction [Lipopolysaccharides results in increased expression of and results in increased secretion of CXCL8 protein] (PMID 22003094)
- Amino Acids, Peptides, and Proteins inhibits the reaction [Lipopolysaccharides results in increased expression of CXCL8 mRNA] (PMID 22003094)
- arzanol inhibits the reaction [Lipopolysaccharides results in increased secretion of CXCL8 protein] (PMID 17315926)
- AS602868 inhibits the reaction [Lipopolysaccharides results in increased secretion of CXCL8 protein] (PMID 15337792)
- Aspirin inhibits the reaction [Lipopolysaccharides results in increased secretion of CXCL8 protein] (PMID 15379866)
- Atorvastatin promotes the reaction [Lipopolysaccharides results in increased secretion of CXCL8 protein] (PMID 16387846)
- atractylodin inhibits the reaction [Lipopolysaccharides results in increased expression of CXCL8 mRNA] (PMID 34152691)
- atractylodin inhibits the reaction [Lipopolysaccharides results in increased secretion of CXCL8 protein] (PMID 34152691)
- atractylodin promotes the reaction [pyrrolidine dithiocarbamic acid inhibits the reaction [Lipopolysaccharides results in increased expression of CXCL8 mRNA]] (PMID 34152691)
- atractylodin promotes the reaction [pyrrolidine dithiocarbamic acid inhibits the reaction [Lipopolysaccharides results in increased secretion of CXCL8 protein]] (PMID 34152691)
- Azithromycin inhibits the reaction [Lipopolysaccharides results in increased expression of CXCL8 mRNA] (PMID 21417583)
- Azithromycin inhibits the reaction [Lipopolysaccharides results in increased expression of CXCL8 protein] (PMID 21417583)
- bisphenol A promotes the reaction [Lipopolysaccharides results in increased expression of and results in increased secretion of CXCL8 protein] (PMID 29846729)
- Bucladesine promotes the reaction [Lipopolysaccharides results in increased expression of CXCL8 protein] (PMID 9258252)
- Cadmium affects the reaction [Lipopolysaccharides results in increased expression of CXCL8 mRNA] (PMID 27496894)
- [Cadmium Chloride co-treated with Lipopolysaccharides] results in increased expression of CXCL8 mRNA (PMID 26809137)
- caffeic acid inhibits the reaction [Lipopolysaccharides results in increased expression of CXCL8 mRNA] (PMID 17636245)
- caffeic acid inhibits the reaction [Lipopolysaccharides results in increased expression of CXCL8 protein] (PMID 17636245)
- CAY 10499 inhibits the reaction [Lipopolysaccharides results in increased expression of CXCL8 mRNA] (PMID 21088047)
- coagulin-L inhibits the reaction [Lipopolysaccharides results in increased expression of CXCL8 protein] (PMID 27568862)
- CYBA protein affects the reaction [Lipopolysaccharides results in increased secretion of CXCL8 protein] (PMID 18414230)
- Dactinomycin promotes the reaction [3-amino-1,4-dimethyl-5H-pyrido(4,3-b)indole inhibits the reaction [Lipopolysaccharides results in increased expression of CXCL8]] (PMID 18281166)
- [Dexamethasone co-treated with Theophylline] inhibits the reaction [Lipopolysaccharides results in increased secretion of CXCL8 protein] (PMID 15337792)
- Dexamethasone inhibits the reaction [Lipopolysaccharides results in increased expression of CXCL8 protein] (PMID 16364007, 27568862)
- Dexamethasone inhibits the reaction [Lipopolysaccharides results in increased secretion of CXCL8 protein] (PMID 15337792, 22205926)
- dienogest inhibits the reaction [[Lipopolysaccharides co-treated with HMGB1 protein] results in increased expression of CXCL8 protein] (PMID 22014880)
- dimethylacetamide inhibits the reaction [Lipopolysaccharides results in increased secretion of CXCL8 protein] (PMID 27782292)
- Dimethyl Sulfoxide inhibits the reaction [Lipopolysaccharides results in increased expression of CXCL8 mRNA] (PMID 17529908)
- diminazene aceturate inhibits the reaction [Lipopolysaccharides results in increased expression of CXCL8 mRNA] (PMID 26862037)
- diminazene aceturate inhibits the reaction [Lipopolysaccharides results in increased expression of CXCL8 protein] (PMID 26862037)
- Dobutamine inhibits the reaction [Lipopolysaccharides results in increased expression of CXCL8 protein] (PMID 12818968)
- doramapimod inhibits the reaction [Lipopolysaccharides results in increased expression of CXCL8 protein] (PMID 14997032, 28629242)
- Doxycycline inhibits the reaction [Lipopolysaccharides results in increased expression of CXCL8 mRNA] (PMID 25977597)
- ebselen inhibits the reaction [Lipopolysaccharides results in increased expression of CXCL8 mRNA] (PMID 14572605)
- ebselen inhibits the reaction [Lipopolysaccharides results in increased secretion of CXCL8 protein] (PMID 14572605)
- [Ethinyl Estradiol co-treated with Lipopolysaccharides] results in increased expression of CXCL8 protein (PMID 36113621)
- ethyl 6-(N-(2-chloro-4-fluorophenyl)sulfamoyl)cyclohex-1-ene-1-carboxylate inhibits the reaction [Lipopolysaccharides results in increased secretion of CXCL8 protein] (PMID 25183586)
- Eucalyptol inhibits the reaction [Lipopolysaccharides results in increased expression of CXCL8 mRNA] (PMID 23872422)
- euxanthone inhibits the reaction [Lipopolysaccharides results in increased expression of CXCL8 protein] (PMID 34655103)
- fisetin inhibits the reaction [Lipopolysaccharides results in increased secretion of CXCL8 protein] (PMID 17884996)
- Fluorocarbons inhibits the reaction [Lipopolysaccharides results in increased secretion of CXCL8 protein] (PMID 21933601)
- Flutamide inhibits the reaction [[Ethinyl Estradiol co-treated with Lipopolysaccharides] results in increased expression of CXCL8 protein] (PMID 36113621)
- Flutamide inhibits the reaction [[Lipopolysaccharides co-treated with Dehydroepiandrosterone] results in increased secretion of CXCL8 protein] (PMID 27239218)
- Formaldehyde inhibits the reaction [Lipopolysaccharides results in increased expression of CXCL8 protein] (PMID 21087659)
- Genistein inhibits the reaction [[Lipopolysaccharides co-treated with IFNG protein] results in increased expression of CXCL8 mRNA] (PMID 15779068)
- Genistein inhibits the reaction [[Lipopolysaccharides co-treated with IFNG protein] results in increased expression of CXCL8 protein] (PMID 15779068)
- Glucosamine inhibits the reaction [Lipopolysaccharides results in increased expression of and results in increased secretion of CXCL8 protein] (PMID 20307528)
- Glucosamine inhibits the reaction [Lipopolysaccharides results in increased expression of CXCL8 mRNA] (PMID 20307528)
- Hesperidin inhibits the reaction [Lipopolysaccharides results in increased secretion of CXCL8 protein] (PMID 17400256)
- HNRNPD protein inhibits the reaction [Lipopolysaccharides results in increased expression of CXCL8 mRNA] (PMID 21135123)
- HTR3A protein promotes the reaction [Lipopolysaccharides results in increased secretion of CXCL8 protein] (PMID 15802305)
- HTR4 protein promotes the reaction [Lipopolysaccharides results in increased secretion of CXCL8 protein] (PMID 15802305)
- HTR7 protein promotes the reaction [Lipopolysaccharides results in increased secretion of CXCL8 protein] (PMID 15802305)
- Hydrocortisone inhibits the reaction [Lipopolysaccharides results in increased expression of CXCL8 mRNA] (PMID 26481333)
- IL4 protein inhibits the reaction [Lipopolysaccharides results in increased expression of CXCL8 protein] (PMID 15698409)
- Ionomycin inhibits the reaction [3-amino-1,4-dimethyl-5H-pyrido(4,3-b)indole inhibits the reaction [Lipopolysaccharides results in increased expression of CXCL8 protein]] (PMID 18281166)
- Isoproterenol promotes the reaction [Lipopolysaccharides results in increased expression of CXCL8 mRNA] (PMID 21088047)
- Isoproterenol promotes the reaction [Lipopolysaccharides results in increased expression of CXCL8 protein] (PMID 9258252)
- isosakuranetin inhibits the reaction [Lipopolysaccharides results in increased secretion of CXCL8 protein] (PMID 28013186)
- ITCH protein inhibits the reaction [Lipopolysaccharides results in increased secretion of CXCL8 protein] (PMID 35385713)
- JAG1 protein affects the reaction [Lipopolysaccharides results in increased secretion of CXCL8 protein] (PMID 35385713)
- JAG1 protein inhibits the reaction [ITCH protein inhibits the reaction [Lipopolysaccharides results in increased secretion of CXCL8 protein]] (PMID 35385713)
- kaempferol inhibits the reaction [Lipopolysaccharides results in increased secretion of CXCL8 protein] (PMID 28711657)
- [Lipopolysaccharides co-treated with 2,3-bis(4-hydroxyphenyl)-propionitrile] results in increased secretion of CXCL8 protein (PMID 30445053)
- [Lipopolysaccharides co-treated with 4,4',4''-(4-propyl-((1)H)-pyrazole-1,3,5-triyl) tris-phenol] results in increased secretion of CXCL8 protein (PMID 30445053)
- [Lipopolysaccharides co-treated with Dehydroepiandrosterone] results in increased secretion of CXCL8 protein (PMID 27239218)
- [Lipopolysaccharides co-treated with Dihydrotestosterone] results in increased secretion of CXCL8 protein (PMID 27239218)
- [Lipopolysaccharides co-treated with HMGB1 protein] results in increased expression of CXCL8 protein (PMID 22014880)
- [Lipopolysaccharides co-treated with IFNG protein] results in increased expression of CXCL8 mRNA (PMID 15779068)
- [Lipopolysaccharides co-treated with IFNG protein] results in increased expression of CXCL8 protein (PMID 15779068, 21572044)
- [Lipopolysaccharides co-treated with IL1B protein co-treated with TNF protein co-treated with IFNG protein] results in increased expression of CXCL8 mRNA (PMID 21878375)
- [Lipopolysaccharides co-treated with IL1B protein co-treated with TNF protein co-treated with IFNG protein] results in increased secretion of CXCL8 protein (PMID 21878375)
- [Lipopolysaccharides co-treated with Nicotine] results in increased expression of CXCL8 mRNA (PMID 23199342)
- [Lipopolysaccharides co-treated with Nicotine] results in increased secretion of CXCL8 protein (PMID 23199342)
- [Lipopolysaccharides co-treated with Peptidoglycan] results in increased secretion of CXCL8 protein (PMID 21355852)
- [Lipopolysaccharides co-treated with Testosterone] results in increased secretion of CXCL8 protein (PMID 27239218)
- [Lipopolysaccharides co-treated with Tetradecanoylphorbol Acetate] results in increased expression of CXCL8 mRNA (PMID 9122163)
- Lipopolysaccharides promotes the reaction [Acetaminophen results in increased secretion of CXCL8 protein] (PMID 31059760)
- Lipopolysaccharides promotes the reaction [Arsenic Trioxide results in increased expression of CXCL8 mRNA] (PMID 24140498)
- Lipopolysaccharides promotes the reaction [Arsenic Trioxide results in increased secretion of CXCL8 protein] (PMID 24140498)
- Lipopolysaccharides promotes the reaction [dimethylarsinous acid results in increased secretion of CXCL8 protein] (PMID 24140498)
- Lipopolysaccharides promotes the reaction [Histamine results in increased expression of CXCL8 protein] (PMID 11336536)
- Lipopolysaccharides promotes the reaction [Nanotubes, Carbon results in increased expression of CXCL8 protein] (PMID 27475286)
- Lipopolysaccharides promotes the reaction [RELA protein binds to CXCL8 promoter] (PMID 22003094)
- Lipopolysaccharides promotes the reaction [Shiga Toxin 2 results in increased secretion of CXCL8 protein] (PMID 16366002)
- Lipopolysaccharides promotes the reaction [Tetrachlorodibenzodioxin results in increased expression of CXCL8 mRNA] (PMID 27783115)
- Lipopolysaccharides results in increased expression of and results in increased secretion of CXCL8 protein (PMID 12470611, 20307528, 21035309)
- lipoxin A4 analog inhibits the reaction [Lipopolysaccharides results in increased expression of CXCL8 mRNA] (PMID 12235371)
- lipoxin A4 analog inhibits the reaction [Lipopolysaccharides results in increased secretion of CXCL8 protein] (PMID 12235371)
- lipoxin A4 inhibits the reaction [Lipopolysaccharides results in increased expression of CXCL8 mRNA] (PMID 23063943)
- lipoxin A4 inhibits the reaction [Lipopolysaccharides results in increased secretion of CXCL8 protein] (PMID 23063943)
- LY96 protein promotes the reaction [Lipopolysaccharides results in increased expression of CXCL8 protein] (PMID 20700758)
- Magnesium Sulfate inhibits the reaction [Lipopolysaccharides results in increased secretion of CXCL8 protein] (PMID 16384605)
- mancozeb inhibits the reaction [Lipopolysaccharides results in increased secretion of CXCL8 protein] (PMID 16112155)
- Mifepristone inhibits the reaction [[perfluorooctane sulfonic acid co-treated with Lipopolysaccharides] results in decreased expression of CXCL8 protein] (PMID 36113621)
- Milrinone promotes the reaction [Lipopolysaccharides results in increased expression of CXCL8 mRNA] (PMID 21088047)
- MIR181C inhibits the reaction [Lipopolysaccharides results in increased expression of CXCL8 protein] (PMID 39358233)
- N-((2-(hydroxyaminocarbonyl)methyl)-4-methylpentanoyl)-3-(2'-naphthyl)alanylalanine, 2-aminoethylamide inhibits the reaction [Lipopolysaccharides results in increased expression of CXCL8 mRNA] (PMID 21540303)
- [NAT10 protein affects the susceptibility to Lipopolysaccharides] which affects the expression of CXCL8 mRNA (PMID 35877022)
- NFKBIA protein inhibits the reaction [Lipopolysaccharides results in increased expression of CXCL8 protein] (PMID 10072544)
- Nicotine promotes the reaction [Lipopolysaccharides results in increased expression of CXCL8 mRNA] (PMID 22119045)
- N-(oxo-5,6-dihydrophenanthridin-2-yl)-N,N-dimethylacetamide hydrochloride inhibits the reaction [Lipopolysaccharides results in increased secretion of CXCL8 protein] (PMID 17884996)
- Orlistat inhibits the reaction [Lipopolysaccharides results in increased expression of CXCL8 mRNA] (PMID 21088047)
- Oxycodone inhibits the reaction [Lipopolysaccharides results in increased expression of CXCL8 protein] (PMID 39358233)
- Oxycodone inhibits the reaction [PDCD4 protein inhibits the reaction [MIR181C inhibits the reaction [Lipopolysaccharides results in increased expression of CXCL8 protein]]] (PMID 39358233)
- Oxycodone promotes the reaction [MIR181C inhibits the reaction [Lipopolysaccharides results in increased expression of CXCL8 protein]] (PMID 39358233)
